Complement receptor signaling for phagocytosis
Phagocytosis: Our Current Understanding of a Universal Biological Process. Eileen Uribe-Querol, et al. Front Immunol. 2020;11:1066. PMC7280488, F5

Complement receptor signaling for phagocytosis. The complement receptor 3 (CR3 integrin) binds the complement molecules (iC3b) deposited on the target particle, and activates a signaling pathway that leads to activation of the GTPase Rho. Then, active Rho induces actin polymerization via two mechanisms. Rho activates Rho kinase (ROCK), which phosphorylates and activates myosin II, inducing accumulation of Arp2/3 and actin assembly at the phagocytic cup. Rho also promotes accumulation of mDia1 (mammalian diaphanous-related formin 1), which stimulates linear actin polymerization. In addition, mDia1 binds directly to the microtubule-associated protein CLIP-170 providing a link to the microtubule cytoskeleton.
